SCLY (Homo sapiens): relations recorded in HumanCyc
Pathway Commons derived these pairs by rule from the database's reactions. Any PMIDs belong to those reactions, and may not test the pair.

SCLY catalyses a step that follows the step catalysed by ACOX2 [PMID 8387517]; AKR1D1; AOX1; BZW1; CHDH [PMID 23906661]; COX15 [PMID 12474143]; D2HGDH [PMID 15070399]; GTPBP3 [PMID 12011058, 12370316]; HAO1; L2HGDH; MTO1 [PMID 12011058, 12370316]; RETSAT.
SCLY catalyses a step that precedes the step catalysed by AARS1 [PMID 1483038, 7654687, 16906134, 20164179]; AARS2; ACOX2 [PMID 8387517]; AGXT [PMID 6783036]; AGXT2 [PMID 20018850]; AKR1D1; AOX1; BZW1; CHDH [PMID 23906661]; COX15 [PMID 12474143]; D2HGDH [PMID 15070399]; GPT [PMID 1931970]; GPT2 [PMID 11863375]; GTPBP3 [PMID 12011058, 12370316]; HAO1; L2HGDH; MTO1 [PMID 12011058, 12370316]; RETSAT; SEPHS1; SEPHS2 [PMID 1483038, 15534230, 20164179].
SCLY controls consumption of L-selenocysteine zwitterion; hydrogen donor.
SCLY controls production of L-alanine zwitterion [PMID 1483038, 20164179]; acceptor; selenide.